nicotinate(in) + urate(out) = nicotinate(out) + urate(in)
Rhea reaction RHEA:72023

Left side:
- nicotinate (inside): CHEBI:32544; formula C6H4NO2, charge -1; SMILES O=C([O-])c1cccnc1
- urate [7,9-dihydro-1H-purine-2,6,8(3H)-trione] (outside): CHEBI:17775; formula C5H4N4O3, charge 0; SMILES O=c1[nH]c(=O)c2[nH]c(=O)[nH]c2[nH]1
Right side:
- nicotinate (outside): CHEBI:32544; formula C6H4NO2, charge -1; SMILES O=C([O-])c1cccnc1
- urate [7,9-dihydro-1H-purine-2,6,8(3H)-trione] (inside): CHEBI:17775; formula C5H4N4O3, charge 0; SMILES O=c1[nH]c(=O)c2[nH]c(=O)[nH]c2[nH]1
Reaction SMILES (left to right): O=C([O-])C1=CC=CN=C1.O=C1NC(=O)C2=C(N1)NC(=O)N2>>O=C([O-])C1=CC=CN=C1.O=C1NC(=O)C2=C(N1)NC(=O)N2
Status: approved, transport across a membrane, chemically balanced.
Cross-references: Reactome R-HSA-8869603.5
Specific form of: nicotinate(in) + a carboxylate(out) = nicotinate(out) + a carboxylate(in) (RHEA:74371)

Enzymes curated in Swiss-Prot (4 proteins, 3 organisms):
- Homo sapiens (Human): SLC22A12, Solute carrier family 22 member 12 (Q96S37; experimental; PMID:12024214); SLC22A13, Solute carrier family 22 member 13 (Q9Y226; physiological direction left-to-right; experimental; PMID:18411268, PMID:31780526, PMID:35462902)
- Rattus norvegicus (Rat): Slc22a12, Solute carrier family 22 member 12 (Q3ZAV1; experimental; PMID:21074513)
- Mus musculus (Mouse): Slc22a12, Solute carrier family 22 member 12 (Q8CFZ5; by similarity)

Literature: PMID:12024214, PMID:18411268
